Automatic matches of the figure's words to Homo sapiens gene names (unchecked): HIF1A, VEGFA, VEGFB, VEGFC, VEGFD, PGF, MAPK3, MAPK1, KDR, ESM1

Caption: Molecular signaling diagram. Overexpressed ESM1 leads to induction of VEGFα and HIF-1α expression and activation of the VEGFα/VEGFR2/ERK signaling pathway, thereby promoting tumor angiogenesis, cell proliferation and invasion and arresting cell apoptosis
Paper: Targeting ESM1/ VEGFα signaling axis: a promising therapeutic avenue for angiogenesis in cervical squamous cell carcinoma. Dan Li, et al. J Cancer. 2023;14(10). PMC10355198, F7
Pathway figure: Molecular signaling diagram
